One subsystem of Szappanos2011_GeneticInteractionNetwork_YeastMetabolism (BioModels MODEL1107190000), a genome-scale metabolic model of Saccharomyces cerevisiae: 28 reactions.

1. acetyl CoA transport nuclear
   Acetyl CoA [cytosol] <-> Acetyl CoA [nucleus]

2. 2 oxoglutarate nuclear transport via proton symport
   2 Oxoglutarate [cytosol] + H [cytosol] <-> 2 Oxoglutarate [nucleus] + H [nucleus]

3. AMP transport via diffusion cytosol to nucleus
   AMP [nucleus] <-> AMP [cytosol]

4. N carbomoyl L aspartate transport diffusion
   N Carbamoyl L aspartate [nucleus] <-> N Carbamoyl L aspartate [cytosol]

5. carbamoyl phosphate nuclear transport via diffusion
   Carbamoyl phosphate [cytosol] <-> Carbamoyl phosphate [nucleus]

6. CDP nuclear transport
   CDP [cytosol] <-> CDP [nucleus]

7. CO2 nuclear transport via diffusion
   CO2 [nucleus] <-> CO2 [cytosol]

8. coenzyme A transport nuclear
   CoA [cytosol] <-> CoA [nucleus]

9. DADP nuclear transport
   dADP [cytosol] <-> dADP [nucleus]

10. dCDP nuclear transport
   dCDP [cytosol] <-> dCDP [nucleus]

11. dGDP nuclear transport
   dGDP [cytosol] <-> dGDP [nucleus]

12. dUMP nuclear transport
   dUMP [cytosol] <-> dUMP [nucleus]

13. GDP nuclear transport
   GDP [cytosol] <-> GDP [nucleus]

14. glutamine nuclear transport via proton symport
   L Glutamine [cytosol] + H [cytosol] <-> L Glutamine [nucleus] + H [nucleus]

15. glutamate nuclear transport via proton symport
   L Glutamate [cytosol] + H [cytosol] <-> L Glutamate [nucleus] + H [nucleus]

16. hydrogen peroxide nuclear transport
   Hydrogen peroxide [cytosol] <-> Hydrogen peroxide [nucleus]

17. H2O transport nuclear
   H2O [nucleus] <-> H2O [cytosol]

18. bicarbonate nuclear transport via diffusion
   Bicarbonate [cytosol] <-> Bicarbonate [nucleus]

19. 1D myo Inositol 1 4 5 trisphosphate nuclear transport via diffusion
   1D myo Inositol 1 4 5 trisphosphate [cytosol] <-> 1D myo Inositol 1 4 5 trisphosphate [nucleus]

20. inositol hexakisphosphate nuclear transport diffusion
   myo Inositol hexakisphosphate [cytosol] <-> myo Inositol hexakisphosphate [nucleus]

21. NAD transport nuclear through pores
   NAD+ [nucleus] <-> NAD+ [cytosol]

22. ammonia nuclear transport
   Ammonium [cytosol] <-> Ammonium [nucleus]

23. phosphate nuclear transport via proton symport
   H [cytosol] + Phosphate [cytosol] <-> H [nucleus] + Phosphate [nucleus]

24. phosphatidyl 1D myo insoitol nuclear transport yeast specific
   phosphatidyl 1D myo inositol yeast specific [cytosol] <-> phosphatidyl 1D myo inositol yeast specific [nucleus]

25. phosphatidyl 1D myo 4 inositol nuclear transport yeast specific
   phosphatidyl 1D myo 4 inositol yeast specific [cytosol] <-> phosphatidyl 1D myo 4 inositol yeast specific [nucleus]

26. UMP nuclear transport
   UMP [cytosol] <-> UMP [nucleus]

27. aspartate nuclear transport via proton symport
   L Aspartate [cytosol] + H [cytosol] <-> L Aspartate [nucleus] + H [nucleus]

28. L aspartate nuclear transport via diffusion
   L Aspartate [nucleus] <-> L Aspartate [cytosol]

Subsystem: Transport  Nuclear